Organism: Helicobacter pylori (strain ATCC 700392 / 26695) (Campylobacter pylori)

Member: Glycerol-3-phosphate dehydrogenase [NAD(P)+], gene gpsA (HP_0961), UniProt O25614, EC 1.1.1.94
  dihydroxyacetone phosphate + NADH + H(+) => sn-glycerol 3-phosphate + NAD(+) [RHEA:11092]
  dihydroxyacetone phosphate + NADPH + H(+) => sn-glycerol 3-phosphate + NADP(+) [RHEA:11096]
  Location: Cytoplasm
  Function: Catalyzes the reduction of the glycolytic intermediate dihydroxyacetone phosphate (DHAP) to sn-glycerol 3-phosphate (G3P), the key precursor for phospholipid synthesis.
  Evidence for the pathway: by sequence model

Pathway: glycerophospholipid metabolism (membrane lipid metabolism) in Helicobacter pylori (strain ATCC 700392 / 26695) (Campylobacter pylori).
